Pathway: UMP biosynthesis via de novo pathway
Organism: Desulfitobacterium hafniense (strain DSM 10664 / DCB-2)

Class: Pyrimidine metabolism

Sub-pathway: (S)-dihydroorotate from bicarbonate
Step 2 of 3: Aspartate carbamoyltransferase catalytic subunit, gene pyrB (Dhaf_4019), UniProt B8FT13, EC 2.1.3.2
  carbamoyl phosphate + L-aspartate = N-carbamoyl-L-aspartate + phosphate + H(+) [RHEA:20013]
  Evidence for the pathway: by sequence model
